OptFlux repository model Nmb_iTM560: Alanine and Aspartate Metabolism
Organism: an organism that the file does not name
6 reactions and 5 genes.
The model file names no subsystems; reactions are grouped by the subsystem or pathway that their identifiers have in BiGG, VMH, KEGG or MetaCyc, so a group may be only a fragment of its pathway.

reaction | equation | compartment | EC | gene rule | PMID
ALAR: Alanine racemase | L-Alanine <=> D-Alanine | cytosol | 5.1.1.1 | NMB1651 | -
DAAD: D-Amino acid dehydrogenase | D-Alanine + FAD + H2O => FADH2 + Ammonium + Pyruvate | cytosol | 1.4.99.1 | NMB0176 | -
ASNN: L-asparaginase | L-Asparagine + H2O => L-Aspartate + Ammonium | cytosol | 3.5.1.1, 3.5.1.38, 3.5.5.4 | NMB1688 | -
ASPT: L-aspartase | L-Aspartate => Fumarate + Ammonium | cytosol | 4.3.1.1 | NMB1029 | -
ASPTA: Aspartate transaminase | 2-Oxoglutarate + L-Aspartate <=> L-Glutamate + Oxaloacetate | cytosol | 2.6.1.1 | NMB0540 | -
ASNNpp: L-asparaginase | L-Asparagine + H2O => L-Aspartate + Ammonium | periplasm | 3.5.1.1, 3.5.1.38, 3.5.5.4 | NMB1688 | -

Genes: NMB1651, NMB1688, NMB1029, NMB0540, NMB0176